Proposed mechanism via which OXA attenuates CIRI
Orexin-A alleviates cerebral ischemia-reperfusion injury by inhibiting endoplasmic reticulum stress-mediated apoptosis. Dandan Xu, et al. Mol Med Rep. 2021 Apr;23(4):266. PMC7893697, Figure 6

Proposed mechanism via which OXA attenuates CIRI. Prolonged or excessive ERS induced by CIRI separates HSPA5 from IRE1α and PERK, and activates two apoptosis signaling pathways of UPR: IRE1α pathway and PERK pathway. OXA can inhibit apoptosis by regulating the expression of CHOP via PERK/eIF2α pathway, and the expression levels of JNK and caspase-12 via IRE1α pathway. ERS, endoplasmic reticulum stress; p-, phosphorylated; eIF2α, eukaryotic translation initiation factor 2; IRE1α, inositol requiring enzyme 1α; ATF4,activating transcription factor 4.

Automatic matches of the figure's words to Homo sapiens gene names (unchecked): HSPA5, EIF2AK3, EIF2A, MAPK8, MAPK9, MAPK10, ATF4, DDIT3
